3-hydroxydecanoyl-3-hydroxydecanoate (cpd17050) in ModelSEED biochemistry

formula C20H38O5, charge 0

Formed in:
- H2O + beta-hydroxydecanoyl-beta-hydroxydecanoyl-S-CoA <=> CoA + 3-hydroxydecanoyl-3-hydroxydecanoate (rxn13796)
Consumed in:
- H+ + dTDP-4-oxo-L-rhamnose + 3-hydroxydecanoyl-3-hydroxydecanoate <=> dTDP + L-rhamnosyl-3-hydroxydecanoyl-3-hydroxydecanoate (rxn13903)